Spot_42
Escherichia coli K-12 MG1655, sRNATarBase 3

Activated targets (2):
- dppB, dipeptide ABC transporter membrane subunit DppB: mRNA target
- gss, fused glutathionylspermidine amidase/glutathionylspermidine synthetase: mRNA target

Repressed targets (23):
- galK, galactokinase: mRNA target, target positions -20..56; sRNA positions 1..62
- maeA, malate dehydrogenase (oxaloacetate-decarboxylating): mRNA target
- sthA, soluble pyridine nucleotide transhydrogenase: mRNA target, target positions 15..22; sRNA positions 48..55
- fucI, L-fucose isomerase: mRNA target, target positions -23..34; sRNA positions 3..57
- fucK, L-fuculokinase: mRNA target
- xylF, xylose ABC transporter periplasmic binding protein: mRNA target, target positions 2..40; sRNA positions 1..33
- srlA, sorbitol-specific PTS enzyme IIC2 component: mRNA target, target positions -15..-1; sRNA positions 20..34
- nanC, N-acetylneuraminate outer membrane channel: mRNA target, target positions -24..-7; sRNA positions 1..17
- nanT, N-acetylneuraminate:H(+) symporter: mRNA target
- lldP, lactate/glycolate:H(+) symporter LldP: mRNA target
- yjiA, P-loop guanosine triphosphatase YjiA: mRNA target
- ytfJ, PF09695 family protein YtfJ: mRNA target
- caiA, crotonobetainyl-CoA reductase: mRNA target, target positions -10..5; sRNA positions 23..38
- atoD, acetyl-CoA:acetoacetyl-CoA transferase subunit alpha: mRNA target, target positions -36..-29; sRNA positions 4..11
- puuE, 4-aminobutyrate aminotransferase PuuE: mRNA target, target positions -35..-2; sRNA positions 29..57
- paaK, phenylacetate-CoA ligase: mRNA target, target positions -10..-2; sRNA positions 1..9
- fucP, L-fucose:H(+) symporter: mRNA target, target positions -39..-29; sRNA positions 46..56
- ascF, cryptic beta-glucoside specific PTS enzyme IIBC component: mRNA target, target positions -28..-21, -7..2; sRNA positions 1..8, 52..60
- icd, isocitrate dehydrogenase: mRNA target
- sucC, succinyl-CoA synthetase subunit beta: mRNA target, target positions -20..-9; sRNA positions 23..34
- gdhA, glutamate dehydrogenase: mRNA target, target positions 80..94; sRNA positions 40..56
- sdhC, succinate:quinone oxidoreductase, membrane protein SdhC: mRNA target, target positions 165..177; sRNA positions 4..15
- gltA, citrate synthase: mRNA target, target positions -131..-122; sRNA positions 4..13
